Dihydrotestosterone
Cricetinae, Comparative Toxicogenomics Database, MeSH D013196

Effects on cell and tissue processes:
- Dihydrotestosterone results in increased lipid biosynthetic process, in Ear, Sebaceous Glands (PMID 6847239)
